MNXR198277: trans-2-enoyl-CoA reductase (NAD(+))

Reaction: NADH (MNXM10) + but-2-enoyl-CoA (MNXM1363935) = butanoyl-CoA (MNXM1104300) + 3 H(+) (MNXM1) + NAD(+) (MNXM8)
Mass and charge balanced.
Compounds:
- NADH (MNXM10; chebi:57945), C21H27N7O14P2, charge -2, SMILES NC(=O)C1=CN([C@@H]2O[C@H](COP(=O)([O-])OP(=O)([O-])OC[C@H]3O[C@@H](N4C=NC5=C4N=CN=C5N)[C@H](O)[C@@H]3O)[C@@H](O)[C@H]2O)C=CC1
- but-2-enoyl-CoA (MNXM1363935; chebi:36926), C25H40N7O17P3S, charge 0, SMILES CC=CC(=O)SCCNC(=O)CCNC(=O)[C@H](O)C(C)(C)COP(=O)(O)OP(=O)(O)OC[C@H]1O[C@@H](N2C=NC3=C2N=CN=C3N)[C@H](O)[C@@H]1OP(=O)(O)O
- butanoyl-CoA (MNXM1104300; chebi:57371), C25H38N7O17P3S, charge -4, SMILES CCCC(=O)SCCNC(=O)CCNC(=O)[C@H](O)C(C)(C)COP(=O)([O-])OP(=O)([O-])OC[C@H]1O[C@@H](N2C=NC3=C2N=CN=C3N)[C@H](O)[C@@H]1OP(=O)([O-])[O-]
- H(+) (MNXM1; mnx:PROTON), H, charge 1, SMILES [H+]
- NAD(+) (MNXM8; chebi:57540), C21H26N7O14P2, charge -1, SMILES NC(=O)C1=CC=C[N+]([C@@H]2O[C@H](COP(=O)([O-])OP(=O)([O-])OC[C@H]3O[C@@H](N4C=NC5=C4N=CN=C5N)[C@H](O)[C@@H]3O)[C@@H](O)[C@H]2O)=C1
EC numbers: 1.3.1.44 (trans-2-enoyl-CoA reductase (NAD(+))); 1.3.1.9 (enoyl-[acyl-carrier-protein] reductase (NADH))

The same reaction in each source database:
- SABIO-RK 1408: NAD+ + Butanoyl-CoA = NADH + H+ + Crotonoyl-CoA
